Causal activity model. Organism: Mus musculus.

1. activity of Inpp5e [direct assay: PMID 34093381]
   occurs in: brain [PMID 34093381]

2. activity of Inpp5e [direct assay: PMID 34093381]
   occurs in: embryo [PMID 34093381]

3. activity of Inpp5e [direct assay: PMID 34093381]
   is causally upstream of or within response to inositol [direct assay: PMID 34093381]

4. activity of Inpp5e [direct assay: PMID 34093381]
   is causally upstream of or within cilium assembly [direct assay: PMID 34093381]

5. activity of Inpp5e [direct assay: PMID 34093381]
   occurs in: neural tube [PMID 34093381]

6. activity of Ift80 [direct assay: PMID 34093381]
   is causally upstream of or within response to inositol [direct assay: PMID 34093381]

7. activity of Mkks [direct assay: PMID 34093381]
   is causally upstream of or within response to inositol [direct assay: PMID 34093381]

8. activity of Smo [direct assay: PMID 34093381]
   is causally upstream of or within response to inositol [direct assay: PMID 34093381]

Gene products: Ift80, Inpp5e, Mkks, Smo

Model: Ift80, Mkks, Smo, Inpp5e mouse PMID:34093381